Curated chemical-gene interactions, Comparative Toxicogenomics Database
Organism: Danio rerio

Effects on cell and tissue processes:
- the compound inhibits the reaction [ethyl 5-(4,6-dimethoxypyrimidin-2-ylcarbamoylsulfamoyl)-1-methylpyrazole-4-carboxylate affects neutrophil differentiation], in Embryo, Nonmammalian, Hematopoietic System (PMID 36195270)

Compound: N-((3,5-difluorophenyl)acetyl)alanyl-2-phenylglycine-1,1-dimethylethyl ester (MeSH C000624602)
